CXCL17 activation of MRGPRX2 receptor leading to chemotaxis (Human)
Organism: Homo sapiens
Type: Gene Ontology causal activity model

Steps, upstream to downstream:
1. chemokine activity, enabled by CXCL17 [PMID 39293486]
   input: MRGPRX2 [PMID 41167449]
   occurs in: extracellular region [PMID 23115081]
   part of: chemokine-mediated signaling pathway [PMID 41167449]
   directly positively regulates (+) step 2 (MRGPRX2 G protein-coupled receptor activity) [PMID 39293486]
2. G protein-coupled receptor activity, enabled by MRGPRX2 [PMID 28288109]
   occurs in: plasma membrane [PMID 34789875]
   part of: chemokine-mediated signaling pathway [PMID 41167449]
   indirectly positively regulates (+) step 3 (ARRB2 protein-macromolecule adaptor activity) [PMID 16611642]
3. protein-macromolecule adaptor activity, enabled by ARRB2 [PMID 22810587]
   occurs in: cytoplasm [PMID 15611106]
   part of: chemokine-mediated signaling pathway [PMID 41167449]

Gene products: ARRB2, CXCL17, MRGPRX2